CEP164 (centrosomal protein 164kDa)
Signalling relations curated in SPIKE. Organism: Homo sapiens.

- Upstream: ATR activates (+) CEP164 by phosphorylation [Sivasubramaniam 2008, PMID 18283122]
- Upstream: ATM activates (+) CEP164 by phosphorylation [Sivasubramaniam 2008, PMID 18283122]
- Upstream: XPA activates (+) CEP164 by physical interaction [Pan 2009, PMID 19197159]
- Interacts with: UBC [PMID 16196087]; PD (CHIP) [PMID 19197159]; XPA (IP) [PMID 19197159]